# LILRB1 (leukocyte immunoglobulin like receptor B1)

Organism: Homo sapiens
Source: CollecTRI2
Regulator class: other regulator or complex
Content: signed links from curated resources and from text mining of abstracts (ExTRI2); counts in brackets are statements of an increase or a decrease

Activated targets (1):
- CD80 (CD80 molecule): GOA; PMID 18094328
